MNXR205330: reaction in the MetaNetX namespace

Reaction: 11Beta-Hydroxyprogesterone (MNXM1560475) + H(+) (MNXM1) + O2 (MNXM735438) + NADPH (MNXM738702) = NADP(+) (MNXM5) + corticosterone (MNXM730568) + H2O (WATER)
Mass and charge balanced.
Compounds:
- 11Beta-Hydroxyprogesterone (MNXM1560475; vmhM:M00285), C21H30O3, charge 0, SMILES CC(=O)[C@H]1CC[C@H]2[C@@H]3CCC4=CC(=O)CCC4(C)C3[C@@H](O)CC12C
- H(+) (MNXM1; mnx:PROTON), H, charge 1, SMILES [H+]
- O2 (MNXM735438; chebi:15379), O2, charge 0, SMILES O=O
- NADPH (MNXM738702; chebi:57783), C21H26N7O17P3, charge -4, SMILES NC(=O)C1=CN([C@@H]2O[C@H](COP(=O)([O-])OP(=O)([O-])OC[C@H]3O[C@@H](N4C=NC5=C4N=CN=C5N)[C@H](OP(=O)([O-])[O-])[C@@H]3O)[C@@H](O)[C@H]2O)C=CC1
- NADP(+) (MNXM5; chebi:58349), C21H25N7O17P3, charge -3, SMILES NC(=O)C1=CC=C[N+]([C@@H]2O[C@H](COP(=O)([O-])OP(=O)([O-])OC[C@H]3O[C@@H](N4C=NC5=C4N=CN=C5N)[C@H](OP(=O)([O-])[O-])[C@@H]3O)[C@@H](O)[C@H]2O)=C1
- corticosterone (MNXM730568; chebi:16827), C21H30O4, charge 0, SMILES C[C@]12C[C@H](O)[C@H]3[C@@H](CCC4=CC(=O)CC[C@@]43C)[C@@H]1CC[C@@H]2C(=O)CO
- H2O (WATER; mnx:WATER), H2O, charge 0, SMILES [H]O[H]

The same reaction in each source database:
- VMH HMR_1992: O2 + h + Nicotinamide adenine dinucleotide phosphate - reduced + 11Beta-Hydroxyprogesterone => Water + Nicotinamide adenine dinucleotide phosphate + corticosterone
